RHEA:20493: N-acetyl-beta-glucosaminyl-glycoprotein 4-beta-N-acetylgalactosaminyltransferase

Enzyme classification: EC 2.4.1.244, N-acetyl-beta-glucosaminyl-glycoprotein 4-beta-N-acetylgalactosaminyltransferase
Equation: an N-acetyl-beta-D-glucosaminyl derivative + UDP-N-acetyl-alpha-D-galactosamine = an N-acetyl-beta-D-galactosaminyl-(1->4)-N-acetyl-beta-D-glucosaminyl derivative + UDP + H(+)
Participants:
- an N-acetyl-beta-D-glucosaminyl derivative [N-acetyl-β-D-glucosaminide]: CHEBI:61631; formula C8H14NO6R, charge 0; SMILES *O[C@@H]1O[C@H](CO)[C@@H](O)[C@H](O)[C@H]1NC(C)=O
- UDP-N-acetyl-alpha-D-galactosamine [UDP-N-acetyl-α-D-galactosamine(2−)]: CHEBI:67138; formula C17H25N3O17P2, charge -2; SMILES CC(=O)N[C@H]1[C@@H](OP(=O)([O-])OP(=O)([O-])OC[C@H]2O[C@@H](n3ccc(=O)[nH]c3=O)[C@H](O)[C@@H]2O)O[C@H](CO)[C@H](O)[C@@H]1O
- an N-acetyl-beta-D-galactosaminyl-(1->4)-N-acetyl-beta-D-glucosaminyl derivative [N-acetyl-β-D-galactosaminyl-(1→4)-N-acetyl-β-D-glucosaminide]: CHEBI:138027; formula C16H27N2O11R, charge 0; SMILES *O[C@@H]1O[C@H](CO)[C@@H](O[C@@H]2O[C@H](CO)[C@H](O)[C@H](O)[C@H]2NC(C)=O)[C@H](O)[C@H]1NC(C)=O
- UDP [UDP(3−)]: CHEBI:58223; formula C9H11N2O12P2, charge -3; SMILES O=c1ccn([C@@H]2O[C@H](COP(=O)([O-])OP(=O)([O-])[O-])[C@@H](O)[C@H]2O)c(=O)[nH]1
- H(+) [hydron]: CHEBI:15378; formula H, charge 1; SMILES [H+]
Reaction SMILES (left to right): *O[C@@H]1O[C@H](CO)[C@@H](O)[C@H](O)[C@H]1NC(C)=O.CC(=O)N[C@H]1[C@@H](OP(=O)([O-])OP(=O)([O-])OC[C@H]2O[C@@H](N3C=CC(=O)NC3=O)[C@H](O)[C@@H]2O)O[C@H](CO)[C@H](O)[C@@H]1O>>*O[C@@H]1O[C@H](CO)[C@@H](O[C@@H]2O[C@H](CO)[C@H](O)[C@H](O)[C@H]2NC(C)=O)[C@H](O)[C@H]1NC(C)=O.O=C1C=CN([C@@H]2O[C@H](COP(=O)([O-])OP(=O)([O-])[O-])[C@@H](O)[C@H]2O)C(=O)N1.[H+]
Status: approved, chemically balanced.
Gene Ontology function: GO:0033842 N-acetyl-beta-glucosaminyl-derivative 4-beta-N-acetylgalactosaminyltransferase activity
Cross-references: MetaCyc 2.4.1.244-RXN
General form of 1 reaction(s):
- a beta-D-GlcNAc-(1->3)-beta-D-Man-(1->4)-beta-D-Glc-(1<->1)-ceramide + UDP-N-acetyl-alpha-D-galactosamine = a beta-D-GalNAc-(1->4)-beta-D-GlcNAc-(1->3)-beta-D-Man-(1->4)-beta-D-Glc-(1<->1)-Cer + UDP + H(+) (RHEA:86247)

Enzymes curated in Swiss-Prot (8 proteins, 5 organisms):
- Caenorhabditis elegans: bre-4, Beta-1,4-N-acetylgalactosaminyltransferase bre-4 (Q9GUM2; physiological direction left-to-right; experimental; PMID:12167666)
- Drosophila melanogaster (Fruit fly): beta4GalNAcTA, Beta1,4-N-acetylgalactosaminyltransferase A (Q7KN92; physiological direction left-to-right; experimental; PMID:15563714, PMID:17498683); beta4GalNAcTB, Beta1,4-N-acetylgalactosaminyltransferase B (Q9VAQ8; physiological direction left-to-right; experimental; PMID:15563714, PMID:17498683)
- Homo sapiens (Human): B4GALNT3, Beta-1,4-N-acetylgalactosaminyltransferase 3 (Q6L9W6; experimental; PMID:12966086); B4GALNT4, N-acetyl-beta-glucosaminyl-glycoprotein 4-beta-N-acetylgalactosaminyltransferase 1 (Q76KP1; experimental; PMID:15044014)
- Caenorhabditis briggsae: bre-4, Beta-1,4-N-acetylgalactosaminyltransferase bre-4 (A8Y1P7; physiological direction left-to-right; by similarity)
- Mus musculus (Mouse): B4galnt3, Beta-1,4-N-acetylgalactosaminyltransferase 3 (Q6L8S8); B4galnt4, N-acetyl-beta-glucosaminyl-glycoprotein 4-beta-N-acetylgalactosaminyltransferase 1 (Q766D5)

Literature: PMID:12966086, PMID:15044014
